Synthesis, Secretion, and Deacylation of Ghrelin
Signed pathway graph from Reactome. Organism: Homo sapiens.
Genes (9): BCHE, GCG, GH1, GHRL, KLF4, LEP, MBOAT4, PCSK1, PLA2G7

Acyl Proghrelin activates or gives rise to (+) Acyl Ghrelin; UniProt:Q9UBU3-1 GHRL subunit 52 117 52-117
BCHE activates or gives rise to (+) Des-acyl Ghrelin
Caprylic acid activates or gives rise to (+) UniProt:Q9UBU3-1 GHRL subunit 24 117 24-117
Fatty Acids inhibits (-) UniProt:Q9UBU3-1 GHRL subunit 52 117 52-117
GCG inhibits (-) UniProt:Q9UBU3-1 GHRL subunit 52 117 52-117
GH1 inhibits (-) UniProt:Q9UBU3-1 GHRL subunit 52 117 52-117
Insulin inhibits (-) UniProt:Q9UBU3-1 GHRL subunit 52 117 52-117
Insulin-like growth factor activates or gives rise to (+) UniProt:Q9UBU3-1 GHRL subunit 52 117 52-117
KLF4 activates transcription of (+) Preproghrelin and prepro-des-Gln14-ghrelin
Preproghrelin and prepro-des-Gln14-ghrelin activates or gives rise to (+) Proghrelin and Pro-des-Gln14-ghrelin
LEP inhibits (-) UniProt:Q9UBU3-1 GHRL subunit 52 117 52-117
MBOAT4 activates or gives rise to (+) UniProt:Q9UBU3-1 GHRL subunit 24 117 24-117
PCSK1 activates or gives rise to (+) UniProt:Q9UBU3-1 GHRL subunit 52 117 52-117
PLA2G7 activates or gives rise to (+) Des-acyl Ghrelin
Signal Peptidase Complex activates or gives rise to (+) Proghrelin and Pro-des-Gln14-ghrelin
alpha-D-Glucose inhibits (-) UniProt:Q9UBU3-1 GHRL subunit 52 117 52-117
capric acid activates or gives rise to (+) UniProt:Q9UBU3-1 GHRL subunit 24 117 24-117
Acyl Ghrelin activates or gives rise to (+) Des-acyl Ghrelin; Acyl Ghrelin; UniProt:Q9UBU3-1 GHRL subunit 52 117 52-117
UniProt:Q9UBU3-1 GHRL subunit 52 117 52-117 activates or gives rise to (+) Acyl Ghrelin; UniProt:Q9UBU3-1 GHRL subunit 52 117 52-117